AMP (part 1 of 2)
KEGG compound C00020
Also called: Adenosine 5'-monophosphate; Adenylic acid; Adenylate; 5'-AMP; 5'-Adenylic acid; 5'-Adenosine monophosphate; Adenosine 5'-phosphate

Properties
* Formula: C10H14N5O7P
* Exact mass: 347.0631
* Mol weight: 347.22

Reactions
* ATP + 2 H2O <=> AMP + 2 Orthophosphate (R00085, EC 3.6.1.5)
* ATP + H2O <=> AMP + Diphosphate (R00087, EC 3.6.1.8, 3.6.1.9)
* NAD+ + H2O <=> AMP + Nicotinamide D-ribonucleotide (R00103, EC 3.6.1.22, 3.6.1.9)
* ADP + H2O <=> AMP + Orthophosphate (R00122, EC 3.6.1.5)
* ATP + AMP <=> 2 ADP (R00127, EC 2.7.4.3)
* UTP + AMP <=> UDP + ADP (R00157, EC 2.7.4.10)
* FAD + H2O <=> AMP + FMN (R00160, EC 3.6.1.18, 3.6.1.9)
* AMP + H2O <=> IMP + Ammonia (R00181, EC 3.5.4.17, 3.5.4.6)
* AMP + H2O <=> Adenine + D-Ribose 5-phosphate (R00182, EC 3.2.2.4)
* AMP + H2O <=> Adenosine + Orthophosphate (R00183, EC 3.1.3.5)
* P1,P4-Bis(5'-adenosyl)tetraphosphate + H2O <=> ATP + AMP (R00184, EC 3.6.1.17, 3.6.1.61)
* ATP + Adenosine <=> ADP + AMP (R00185, EC 2.7.1.20, 2.7.1.74)
* P1,P3-Bis(5'-adenosyl) triphosphate + H2O <=> ADP + AMP (R00187, EC 3.6.1.29)
* Adenosine 3',5'-bisphosphate + H2O <=> AMP + Orthophosphate (R00188, EC 3.1.3.7, 3.1.3.97)
* ATP + Deamino-NAD+ + Ammonia <=> AMP + Diphosphate + NAD+ (R00189, EC 6.3.1.5, 6.3.5.1)
* AMP + Diphosphate <=> Adenine + 5-Phospho-alpha-D-ribose 1-diphosphate (R00190, EC 2.4.2.7, 2.4.2.8)
* 3',5'-Cyclic AMP + H2O <=> AMP (R00191, EC 3.1.4.17, 3.1.4.53)
* ATP + Pyruvate + H2O <=> AMP + Phosphoenolpyruvate + Orthophosphate (R00199, EC 2.7.9.2)
* ATP + Pyruvate + Orthophosphate <=> AMP + Phosphoenolpyruvate + Diphosphate (R00206, EC 2.7.9.1)
* ATP + Acetate + CoA <=> AMP + Diphosphate + Acetyl-CoA (R00235, EC 6.2.1.1)
* Acetyl adenylate + CoA <=> AMP + Acetyl-CoA (R00236, EC 6.2.1.1)
* ATP + Deamino-NAD+ + L-Glutamine + H2O <=> AMP + Diphosphate + NAD+ + L-Glutamate (R00257, EC 6.3.5.1)
* Acetyl adenylate + H2O <=> AMP + Acetate (R00322, EC 3.6.1.20)
* Nucleoside triphosphate + AMP <=> NDP + ADP (R00333, EC 2.7.4.10)
* ATP + DNA(n) + 5'-Phospho-DNA(m) <=> AMP + Diphosphate + DNA(n+m) (R00381, EC 6.5.1.1, 6.5.1.6)
* NAD+ + DNA(n) + 5'-Phospho-DNA(m) <=> AMP + Nicotinamide D-ribonucleotide + DNA(n+m) (R00382, EC 6.5.1.2, 6.5.1.6)
* ATP + Medium-chain fatty acid + CoA <=> AMP + Diphosphate + Medium-chain acyl-CoA (R00389, EC 6.2.1.2)
* ATP + Long-chain fatty acid + CoA <=> AMP + Diphosphate + Long-chain acyl-CoA (R00390, EC 6.2.1.3)
* ATP + GTP <=> AMP + Guanosine 3'-diphosphate 5'-triphosphate (R00429, EC 2.7.6.5)
* ATP + RNA <=> AMP + Diphosphate + RNA(circular) (R00436, EC 6.5.1.3)
* ATP + L-Aspartate + Ammonia <=> AMP + Diphosphate + L-Asparagine (R00483, EC 6.3.1.1, 6.3.5.4)
* Adenylyl sulfate + H2O <=> AMP + Sulfate (R00531, EC 3.6.2.1)
* 5'-Acylphosphoadenosine + H2O <=> AMP + Carboxylate (R00542, EC 3.6.1.20)
* ATP + L-Aspartate + L-Glutamine + H2O <=> AMP + Diphosphate + L-Asparagine + L-Glutamate (R00578, EC 6.3.5.4)
* ATP + Thiamine <=> AMP + Thiamin diphosphate (R00619, EC 2.7.6.2)
* ATP + L-Phenylalanine + H2O <=> AMP + Diphosphate + D-Phenylalanine (R00686, EC 5.1.1.11)
* ATP + L-Tyrosine + L-Arginine <=> AMP + Diphosphate + Kyotorphin (R00735, EC 6.3.2.24)
* Sulfite + Acceptor + AMP <=> Adenylyl sulfate + Reduced acceptor (R00860, EC 1.8.99.2)
* ATP + Propanoate + CoA <=> AMP + Diphosphate + Propanoyl-CoA (R00925, EC 6.2.1.1, 6.2.1.17)
* Propionyladenylate + CoA <=> AMP + Propanoyl-CoA (R00926, EC 6.2.1.1, 6.2.1.17)
* ADP-glucose + H2O <=> AMP + D-Glucose 1-phosphate (R00951, EC 3.6.1.21)
* ATP + Anthranilate + CoA <=> AMP + Diphosphate + Anthraniloyl-CoA (R00982, EC 6.2.1.32)
* ATP + D-Ribose 5-phosphate <=> AMP + 5-Phospho-alpha-D-ribose 1-diphosphate (R01049, EC 2.7.6.1)
* ADP-ribose + H2O <=> AMP + D-Ribose 5-phosphate (R01054, EC 3.6.1.13, 3.6.1.21)
* ATP + Biotin + CoA <=> AMP + Diphosphate + Biotinyl-CoA (R01075, EC 6.2.1.11)
* N6-(1,2-Dicarboxyethyl)-AMP <=> Fumarate + AMP (R01083, EC 4.3.2.2)
* ATP + Butanoic acid + CoA <=> AMP + Diphosphate + Butanoyl-CoA (R01176, EC 6.2.1.2)
* ATP + Xanthosine 5'-phosphate + Ammonia <=> AMP + Diphosphate + GMP (R01230, EC 6.3.5.2)
* ATP + Xanthosine 5'-phosphate + L-Glutamine + H2O <=> AMP + Diphosphate + GMP + L-Glutamate (R01231, EC 6.3.5.2)
* ATP + Hexadecanoic acid + CoA <=> AMP + Palmitoyl-CoA + Diphosphate (R01280, EC 6.2.1.3)
* ATP + 4-Hydroxybenzoate + CoA <=> AMP + Diphosphate + 4-Hydroxybenzoyl-CoA (R01300, EC 6.2.1.27)
* ATP + Acetoacetate + CoA <=> AMP + Diphosphate + Acetoacetyl-CoA (R01357, EC 6.2.1.16)
* ATP + Long-chain fatty acid + Acyl-carrier protein <=> AMP + Diphosphate + Long-chain acyl-[acyl-carrier protein] (R01406, EC 6.2.1.20)
* ATP + Long-chain fatty acid + [Protein]-L-cysteine <=> AMP + Diphosphate + [Protein]-S-(long-chain-acyl)-L-cysteine (R01407, EC 6.2.1.19)
* ATP + Benzoate + CoA <=> AMP + Diphosphate + Benzoyl-CoA (R01422, EC 6.2.1.25)
* 5'-Benzoylphosphoadenosine + H2O <=> AMP + Benzoate (R01423, EC 3.6.1.20)
* Aromatic aldehyde + AMP + Diphosphate + NADP+ <=> Aromatic acid + NADPH + ATP + H+ (R01490, EC 1.2.1.30)
* ATP + Oxalate + CoA <=> AMP + Diphosphate + Oxalyl-CoA (R01558, EC 6.2.1.8)
* ADP + Thymidine <=> AMP + dTMP (R01568, EC 2.7.1.118)
* AMP + Thymidine <=> Adenosine + dTMP (R01571, EC 2.7.1.114)
* ATP + Arachidonate + CoA <=> AMP + Diphosphate + Arachidonyl-CoA (R01598, EC 6.2.1.15)
* ATP + 4-Coumarate + CoA <=> AMP + Diphosphate + p-Coumaroyl-CoA (R01616, EC 6.2.1.12)
* Nicotinate + Glycine + ATP <=> Nicotinurate + AMP + Diphosphate (R01723)
* ADP-ribose + H2O <=> alpha-D-Ribose 1-phosphate + AMP (R01885, EC 3.6.1.21)
* ATP + Caffeate + CoA <=> AMP + Diphosphate + Caffeoyl-CoA (R01943, EC 6.2.1.12)
* ATP + L-Citrulline + L-Aspartate <=> AMP + Diphosphate + N-(L-Arginino)succinate (R01954, EC 6.3.4.5)
* ATP + Ferulate + CoA <=> AMP + Diphosphate + Feruloyl-CoA (R02194, EC 6.2.1.12)
* ATP + Sinapate + CoA <=> AMP + Diphosphate + Sinapoyl-CoA (R02221, EC 6.2.1.12)
* ATP + trans-Cinnamate + CoA <=> AMP + Diphosphate + Cinnamoyl-CoA (R02255, EC 6.2.1.12)
* ATP + (R)-Pantoate + beta-Alanine <=> AMP + Diphosphate + Pantothenate (R02473, EC 6.3.2.1)
* ATP + Phenylacetic acid + CoA <=> AMP + Diphosphate + Phenylacetyl-CoA (R02539, EC 6.2.1.30)
* ADP-mannose + H2O <=> AMP + D-Mannose 1-phosphate (R02677, EC 3.6.1.21)
* ATP + 4-Hydroxyphenylacetate + CoA <=> AMP + Diphosphate + 4-Hydroxyphenylacetyl-CoA (R02699, EC 6.2.1.-)
* ATP + 4-Methylene-L-glutamate + Ammonia <=> AMP + Diphosphate + 4-Methylene-L-glutamine (R02711, EC 6.3.1.7)
* ATP + D-Alanine + Poly(ribitol phosphate) <=> AMP + Diphosphate + O-D-Alanyl-poly(ribitol phosphate) (R02718, EC 6.1.1.13)
* ATP + Cholic acid + CoA <=> AMP + Diphosphate + Choloyl-CoA (R02794, EC 6.2.1.7)
* ATP + L-Tyrosine + tRNA(Tyr) <=> AMP + Diphosphate + L-Tyrosyl-tRNA(Tyr) (R02918, EC 6.1.1.1)
* ATP + 2-Furoate + CoA <=> AMP + Diphosphate + 2-Furoyl-CoA (R02986, EC 6.2.1.31)
* Deamino-NAD+ + H2O <=> AMP + Nicotinate D-ribonucleotide (R03004, EC 3.6.1.22, 3.6.1.9)
* Dephospho-CoA + H2O <=> Pantetheine 4'-phosphate + AMP (R03036, EC 3.6.1.9)
* ATP + L-Alanine + tRNA(Ala) <=> AMP + Diphosphate + L-Alanyl-tRNA (R03038, EC 6.1.1.7)
* ATP + Pimelate + CoA <=> AMP + Diphosphate + Pimeloyl-CoA (R03209, EC 6.2.1.14)
* ATP + Nucleoside 5'-phosphate <=> AMP + 5'-Phosphonucleoside 3'-diphosphate (R03258, EC 2.7.6.4)
* Methylmalonate + CoA + ATP <=> (R)-Methylmalonyl-CoA + AMP + Diphosphate (R03383, EC 6.2.1.-)
* ATP + 6-(Hydroxymethyl)-7,8-dihydropterin <=> AMP + 6-Hydroxymethyl-7,8-dihydropterin diphosphate (R03503, EC 2.7.6.3)
* ADP-sugar + H2O <=> AMP + alpha-D-Aldose 1-phosphate (R03570, EC 3.6.1.21)
* ATP + Hydrogen selenide + H2O <=> AMP + Selenophosphoric acid + Orthophosphate (R03595, EC 2.7.9.3)
* ATP + Peptide diphthine + Ammonia + H+ <=> AMP + Diphosphate + Peptide diphthamide (R03613, EC 6.3.1.14)
* ATP + Phytanate + CoA <=> AMP + Diphosphate + Phytanoyl-CoA (R03631, EC 6.2.1.24)
* ATP + L-Arginine + tRNA(Arg) <=> AMP + Diphosphate + L-Arginyl-tRNA(Arg) (R03646, EC 6.1.1.19)
* ATP + L-Aspartate + tRNA(Asn) <=> AMP + Diphosphate + L-Aspartyl-tRNA(Asn) (R03647, EC 6.1.1.23)
* ATP + L-Asparagine + tRNA(Asn) <=> AMP + Diphosphate + L-Asparaginyl-tRNA(Asn) (R03648, EC 6.1.1.22)
* ATP + L-Cysteine + tRNA(Cys) <=> AMP + Diphosphate + L-Cysteinyl-tRNA(Cys) (R03650, EC 6.1.1.16)
* ATP + L-Glutamate + tRNA(Gln) <=> AMP + Diphosphate + L-Glutamyl-tRNA(Gln) (R03651, EC 6.1.1.24)
* ATP + L-Glutamine + tRNA(Gln) <=> AMP + Diphosphate + Glutaminyl-tRNA (R03652, EC 6.1.1.18)
* ATP + Glycine + tRNA(Gly) <=> AMP + Diphosphate + Glycyl-tRNA(Gly) (R03654, EC 6.1.1.14)
* ATP + L-Histidine + tRNA(His) <=> AMP + Diphosphate + L-Histidyl-tRNA(His) (R03655, EC 6.1.1.21)
* ATP + L-Isoleucine + tRNA(Ile) <=> AMP + Diphosphate + L-Isoleucyl-tRNA(Ile) (R03656, EC 6.1.1.5)
* ATP + L-Leucine + tRNA(Leu) <=> AMP + Diphosphate + L-Leucyl-tRNA (R03657, EC 6.1.1.4)
* ATP + L-Lysine + tRNA(Lys) <=> AMP + Diphosphate + L-Lysyl-tRNA (R03658, EC 6.1.1.6)
* ATP + L-Methionine + tRNA(Met) <=> AMP + Diphosphate + L-Methionyl-tRNA (R03659, EC 6.1.1.10)
* ATP + L-Phenylalanine + tRNA(Phe) <=> AMP + Diphosphate + L-Phenylalanyl-tRNA(Phe) (R03660, EC 6.1.1.20)
* ATP + L-Proline + tRNA(Pro) <=> AMP + Diphosphate + L-Prolyl-tRNA(Pro) (R03661, EC 6.1.1.15)
* ATP + L-Serine + tRNA(Ser) <=> AMP + Diphosphate + L-Seryl-tRNA(Ser) (R03662, EC 6.1.1.11)
* ATP + L-Threonine + tRNA(Thr) <=> AMP + Diphosphate + L-Threonyl-tRNA(Thr) (R03663, EC 6.1.1.3)
* ATP + L-Tryptophan + tRNA(Trp) <=> AMP + Diphosphate + L-Tryptophanyl-tRNA(Trp) (R03664, EC 6.1.1.2)
* ATP + L-Valine + tRNA(Val) <=> AMP + Diphosphate + L-Valyl-tRNA(Val) (R03665, EC 6.1.1.9)
* Biotinyl-5'-AMP + CoA <=> AMP + Biotinyl-CoA (R03762, EC 6.2.1.11)
* ATP + Ubiquitin + Protein lysine <=> AMP + Diphosphate + Protein N-ubiquityllysine (R03876)
* ATP + 4-Chlorobenzoate + CoA <=> AMP + Diphosphate + 4-Chlorobenzoyl-CoA (R03932, EC 6.2.1.33)
* ATP + 2-Succinylbenzoate + CoA <=> AMP + Diphosphate + 2-Succinylbenzoyl-CoA (R04030, EC 6.2.1.26)
* Photinus luciferin + Oxygen + ATP <=> Oxidized Photinus luciferin + hn + AMP + Diphosphate + CO2 (R04036, EC 1.13.12.7)
* Dimethylallyl diphosphate + AMP <=> Diphosphate + N6-(delta2-Isopentenyl)-adenosine 5'-monophosphate (R04038, EC 2.5.1.27)
* ATP + alpha,omega-Dicarboxylic acid + CoA <=> AMP + Diphosphate + omega-Carboxyacyl-CoA (R04157, EC 6.2.1.23)
* ATP + D-4'-Phosphopantothenate + L-Cysteine <=> AMP + Diphosphate + (R)-4'-Phosphopantothenoyl-L-cysteine (R04230, EC 6.3.2.51)
* ATP + RNA 3'-terminal-phosphate <=> AMP + Diphosphate + RNA terminal-2',3'-cyclic-phosphate (R04274, EC 6.5.1.4)
* ATP + Acetate + Holo-[citrate (pro-3S)-lyase] <=> AMP + Diphosphate + Acetyl-[citrate (pro-3S)-lyase] (R04449, EC 6.2.1.22)
* ATP + 3alpha,7alpha-Dihydroxy-5beta-cholestanate + CoA <=> AMP + Diphosphate + 3alpha,7alpha-Dihydroxy-5beta-cholestanoyl-CoA (R04507, EC 6.2.1.28, 6.2.1.7)
* ATP + Biotin + Apo-[acetyl-CoA:carbon-dioxide ligase (ADP-forming)] <=> AMP + Diphosphate + [Acetyl-CoA:carbon-dioxide ligase (ADP-forming)] (R04562, EC 6.3.4.15)
* ATP + Biotin + Apo-[methylmalonyl-CoA:pyruvate carboxytransferase] <=> AMP + Diphosphate + [Methylmalonyl-CoA:pyruvate carboxytransferase] (R04563, EC 6.3.4.9)
* ATP + 3alpha,7alpha,12alpha-Trihydroxy-5beta-cholestanoate + CoA <=> AMP + Diphosphate + 3alpha,7alpha,12alpha-Trihydroxy-5beta-cholestanoyl-CoA (R04580, EC 6.2.1.7)
* ATP + Biotin + Apo-[propionyl-CoA:carbon-dioxide ligase (ADP-forming)] <=> AMP + Diphosphate + [Propionyl-CoA:carbon-dioxide ligase (ADP-forming)] (R04582, EC 6.3.4.10)
* ATP + Biotin + Apo-[3-methylcrotonoyl-CoA:carbon-dioxide ligase (ADP-forming)] <=> AMP + Diphosphate + [3-Methylcrotonoyl-CoA:carbon-dioxide ligase (ADP-forming)] (R04604, EC 6.3.4.11)
* ATP + L-Selenomethionine + tRNA(Met) <=> AMP + Diphosphate + Selenomethionyl-tRNA(Met) (R04773, EC 6.1.1.10)
* L-2-Aminoadipate adenylate + Holo-Lys2 <=> alpha-Aminoadipoyl-S-acyl enzyme + AMP (R04863, EC 1.2.1.95)
* L-2-Aminoadipate + L-Valine + L-Cysteine + 3 ATP + H2O <=> delta-(L-2-Aminoadipyl)-L-cysteinyl-D-valine + 3 AMP + 3 Diphosphate (R04870, EC 6.3.2.26)
* 2 Ferricytochrome c + Selenite + AMP <=> 2 Ferrocytochrome c + Adenylyl selenate (R04927, EC 1.8.99.2)
* Biotinyl-5'-AMP + Apo-[carboxylase] <=> AMP + Holo-[carboxylase] (R05145, EC 6.3.4.10, 6.3.4.11)
* n ATP + Calmodulin + n Ubiquitin <=> n AMP + n Diphosphate + (Ubiquitin)n-calmodulin (R05193)
* CoA + ATP + 2,4-Dichlorobenzoate <=> Diphosphate + 2,4-Dichlorobenzoyl-CoA + AMP (R05451, EC 6.2.1.-)
* 3-Oxo-3-phenylpropanoate + CoA + ATP <=> Diphosphate + Benzoylacetyl-CoA + AMP (R05452, EC 6.2.1.-)
* L-N2-(2-Carboxyethyl)arginine + ATP <=> Deoxyguanidinoproclavaminic acid + AMP + Diphosphate (R05467, EC 6.3.3.4)
* 3-(2-Hydroxyphenyl)propanoate + ATP + CoA + FAD + NAD+ <=> Salicylate + AMP + Diphosphate + FADH2 + Acetyl-CoA + NADH + H+ (R05537)
* tRNA(Asp) + L-Aspartate + ATP <=> L-Aspartyl-tRNA(Asp) + Diphosphate + AMP (R05577, EC 6.1.1.12, 6.1.1.23)
* tRNA(Glu) + L-Glutamate + ATP <=> L-Glutamyl-tRNA(Glu) + Diphosphate + AMP (R05578, EC 6.1.1.17, 6.1.1.24)
* Cyclohexane-1-carboxylate + CoA + ATP <=> Cyclohexane-1-carbonyl-CoA + AMP + Diphosphate (R05620, EC 6.2.1.-)
* Phenol + ATP + H2O <=> Phenolic phosphate + AMP + Orthophosphate (R05625, EC 2.7.1.238, 2.7.9.-)
* AMP + Sulfite + Glutathione disulfide <=> Adenylyl sulfate + 2 Glutathione (R05717, EC 1.8.4.9)
* Acetone + HCO3- + 2 ATP + 3 H2O <=> Acetoacetate + 2 AMP + 4 Orthophosphate (R05735, EC 6.4.1.6)
* ADP + D-Glucose <=> AMP + D-Glucose 6-phosphate (R05804, EC 2.7.1.147)
* ADP + D-Fructose 6-phosphate <=> AMP + D-Fructose 1,6-bisphosphate (R05805, EC 2.7.1.146)
* Perillic acid + CoA + ATP <=> Perillyl-CoA + H2O + AMP + Diphosphate (R06368, EC 6.2.1.-)
* cis-2-Methyl-5-isopropylhexa-2,5-dienoic acid + ATP + CoA <=> cis-2-Methyl-5-isopropylhexa-2,5-dienoyl-CoA + AMP + Diphosphate (R06409, EC 6.2.1.-)
* trans-2-Methyl-5-isopropylhexa-2,5-dienoic acid + ATP + CoA <=> trans-2-Methyl-5-isopropylhexa-2,5-dienoyl-CoA + AMP + Diphosphate (R06410, EC 6.2.1.-)
* (3R)-3-Isopropenyl-6-oxoheptanoate + CoA + ATP <=> (3R)-3-Isopropenyl-6-oxoheptanoyl-CoA + H2O + AMP + Diphosphate (R06515, EC 6.2.1.-)
* 5-Hydroxyferulic acid + CoA + ATP <=> 5-Hydroxyferuloyl-CoA + AMP + Diphosphate (R06583, EC 6.2.1.12)
* Pseudoecgonine + ATP + CoA <=> Pseudoecgonyl-CoA + AMP (R06731, EC 6.2.1.-)
* L-Proline + Peptidyl-carrier protein + ATP <=> L-Prolyl-[pcp] + AMP + Diphosphate (R06746, EC 6.2.1.53)
* L-Tyrosine + Peptidyl-carrier protein + ATP <=> L-Tyrosyl-[pcp] + AMP + Diphosphate (R06751)
* 3-Methylpyrrole-2,4-dicarboxylic acid + 3-Amino-4,7-dihydroxycoumarin + ATP <=> 5-[[(4,7-Dihydroxy-2-oxo-2H-1-benzopyran-3-yl)amino]carbonyl]-4-methyl-1H-pyrrole-3-carboxylate + AMP + Diphosphate (R06777)
* 5-[[(4,7-Dihydroxy-2-oxo-2H-1-benzopyran-3-yl)amino]carbonyl]-4-methyl-1H-pyrrole-3-carboxylate + 3-Amino-4,7-dihydroxycoumarin + ATP + 2 S-Adenosyl-L-methionine <=> Coumermic acid + AMP + Diphosphate + 2 S-Adenosyl-L-homocysteine (R06778)
* Adipate + CoA + ATP <=> Adipyl-CoA + AMP + Diphosphate (R06944, EC 6.2.1.-)
* AMP + Sulfite + Thioredoxin disulfide <=> Adenylyl sulfate + Thioredoxin (R07176, EC 1.8.4.10)
* ATP + Acid + Acyl-carrier protein <=> AMP + Diphosphate + Acyl-[acyl-carrier protein] (R07325, EC 6.2.1.-)
* ATP + N-Methylanthranilate + CoA <=> AMP + Diphosphate + N-Methylanthraniloyl-CoA (R07416, EC 6.2.1.32)
* [Enzyme]-S-sulfanylcysteine + Adenylyl-[sulfur-carrier protein] + Reduced acceptor <=> AMP + Thiocarboxy-[sulfur-carrier protein] + [Enzyme]-cysteine + Acceptor (R07461, EC 2.8.1.11, 2.8.1.4)
* FAD <=> AMP + Riboflavin cyclic-4',5'-phosphate (R07636, EC 4.6.1.15)
* ATP + RNA(n) + RNA(m) <=> AMP + Diphosphate + RNA(n+m) (R07640, EC 6.5.1.3)
* 6 ATP + 3 2,3-Dihydroxybenzoate + 3 L-Serine <=> Enterochelin + 6 AMP + 6 Diphosphate (R07644, EC 6.3.2.14)
* ATP + L-Lysine + tRNA(Pyl) <=> AMP + Diphosphate + L-Lysyl-tRNA(Pyl) (R07646)
* Lipoyl-AMP + [Lipoyl-carrier protein]-L-lysine <=> Protein N6-(lipoyl)lysine + AMP (R07771, EC 6.3.1.20)
* ATP + (9S,13S,15Z)-12-Oxo-10,11-dihydrophyto-15-enoate + CoA <=> AMP + Diphosphate + OPC8-CoA (R07887, EC 6.2.1.-)
* Citronellate + CoA + ATP <=> Citronellyl-CoA + AMP + Diphosphate (R08088, EC 6.2.1.-)
* 4-Fluorobenzoate + CoA + ATP <=> 4-Fluorobenzoyl-CoA + AMP + Diphosphate (R08117, EC 6.2.1.33)
* ATP + L-Serine + tRNA(Sec) <=> AMP + Diphosphate + L-Seryl-tRNA(Sec) (R08218, EC 6.1.1.11)
* 6-Thioxanthine 5'-monophosphate + ATP + L-Glutamine + H2O <=> 6-Thioguanosine monophosphate + AMP + Diphosphate + L-Glutamate (R08244, EC 6.3.5.2)
* AMP + Sulfite + FAD <=> Adenylyl sulfate + FADH2 (R08553, EC 1.8.99.2)
* O-Phospho-L-serine + tRNA(Cys) + ATP <=> O-Phosphoseryl-tRNA(Cys) + Diphosphate + AMP (R08576, EC 6.1.1.27)
* ATP + L-Pyrrolysine + tRNA(Pyl) <=> AMP + Diphosphate + L-Pyrrolysyl-tRNA(Pyl) (R08578, EC 6.1.1.26)
* tRNA uridine + [Enzyme]-S-sulfanylcysteine + ATP <=> tRNA containing 2-thiouridine + [Enzyme]-cysteine + AMP + Diphosphate (R08700, EC 2.8.1.13)
* 3alpha,7alpha,12alpha-Trihydroxy-5beta-cholestanoate + ATP + CoA <=> (25R)-3alpha,7alpha,12alpha-Trihydroxy-5beta-cholestan-26-oyl-CoA + AMP + Diphosphate (R08733, EC 6.2.1.7)
* 3alpha,7alpha-Dihydroxy-5beta-cholestanate + ATP + CoA <=> (25R)-3alpha,7alpha-Dihydroxy-5beta-cholestanoyl-CoA + AMP + Diphosphate (R08738, EC 6.2.1.7)
* Chenodeoxycholoyl-CoA + AMP + Diphosphate <=> Chenodeoxycholate + CoA + ATP (R08743, EC 6.2.1.7)
* N-Acetyldemethylphosphinothricin + 2 L-Alanine + 3 ATP + H2O <=> N-Acetyldemethylphosphinothricin tripeptide + 3 AMP + 3 Diphosphate (R08872)
* beta-D-Fructose 6-phosphate + ADP <=> beta-D-Fructose 1,6-bisphosphate + AMP (R09084, EC 2.7.1.146)
* alpha-D-Glucose + ADP <=> alpha-D-Glucose 6-phosphate + AMP (R09085, EC 2.7.1.147)
* beta-D-Glucose + ADP <=> beta-D-Glucose 6-phosphate + AMP (R09086, EC 2.7.1.147)
* ATP + Malonyl-CoA + L-Glutamine + H2O <=> AMP + Diphosphate + Malonamoyl-CoA + L-Glutamate (R09195, EC 6.3.5.-)
* 4-Hydroxybutanoic acid + ATP + CoA <=> 4-Hydroxybutyryl-CoA + AMP + Diphosphate (R09279, EC 6.2.1.40)
* 3-Hydroxypropionyl-CoA + Diphosphate + AMP <=> 3-Hydroxypropanoate + CoA + ATP (R09286, EC 6.2.1.36)
* ATP + (R)-4-Phosphopantoate + beta-Alanine <=> AMP + Diphosphate + D-4'-Phosphopantothenate (R09379, EC 6.3.2.36)
* ATP + Acetate + Acyl-carrier protein <=> AMP + Diphosphate + Acetyl-[acyl-carrier protein] (R09475, EC 6.2.1.35)
* ATP + 3-Hydroxybenzoate + CoA <=> AMP + Diphosphate + 3-Hydroxybenzoyl-CoA (R09589, EC 6.2.1.37)
* 1-O-(2-Amino-2-deoxy-alpha-D-glucopyranosyl)-1D-myo-inositol + L-Cysteine + ATP <=> 1-O-[2-(L-Cysteinamido)-2-deoxy-alpha-D-glucopyranosyl]-1D-myo-inositol + AMP + Diphosphate (R09591, EC 6.3.1.13)
* [tRNA(Ile2)]-cytidine34 + L-Lysine + ATP <=> [tRNA(Ile2)]-lysidine34 + AMP + Diphosphate + H2O (R09597, EC 6.3.4.19)
* Adenylated molybdopterin + Molybdate <=> Molybdoenzyme molybdenum cofactor + AMP + H2O (R09735, EC 2.10.1.1)
* P1,P6-Bis(5'-adenosyl)hexaphosphate + H2O <=> Adenosine 5'-pentaphosphate + AMP (R09881, EC 3.6.1.60)
* Bis(5'-adenosyl) pentaphosphate + H2O <=> Adenosine tetraphosphate + AMP (R09882, EC 3.6.1.60)
* [(1R)-2,2,3-Trimethyl-5-oxocyclopent-3-enyl]acetate + ATP + CoA <=> AMP + Diphosphate + [(1R)-2,2,3-Trimethyl-5-oxocyclopent-3-enyl]acetyl-CoA (R10003, EC 6.2.1.38)
* Citrate + N6-Acetyl-N6-hydroxy-L-lysine + ATP <=> N2-Citryl-N6-acetyl-N6-hydroxy-L-lysine + AMP + Diphosphate (R10090, EC 6.3.2.38)
* N2-Citryl-N6-acetyl-N6-hydroxy-L-lysine + N6-Acetyl-N6-hydroxy-L-lysine + ATP <=> Aerobactin + AMP + Diphosphate (R10091, EC 6.3.2.39)
* ADP + (6S)-6beta-Hydroxy-1,4,5,6-tetrahydronicotinamide-adenine dinucleotide <=> AMP + Orthophosphate + NADH (R10267, EC 4.2.1.136)
* ADP + (6S)-6beta-Hydroxy-1,4,5,6-tetrahydronicotinamide-adenine dinucleotide phosphate <=> AMP + Orthophosphate + NADPH (R10268, EC 4.2.1.136)
* ATP + 3-Dimethylallyl-4-hydroxybenzoate + 3-Amino-4,7-dihydroxycoumarin <=> AMP + Diphosphate + 8-Demethylnovobiocic acid (R10453, EC 6.3.1.15)
* 2 ATP + S-Adenosyl-L-methionine + Anthranilate + L-Phenylalanine <=> Cyclopeptine + 2 AMP + 2 Diphosphate + S-Adenosyl-L-homocysteine (R10495, EC 6.3.2.40)
* ATP + Agmatine + [tRNA(Ile2)]-cytidine34 + H2O <=> [tRNA(Ile2)]-2-agmatinylcytidine34 + AMP + 2 Orthophosphate (R10496, EC 6.3.4.22)
* O-Carbamoyladenylate + Tobramycin <=> AMP + Nebramycin 5' (R10543, EC 6.1.2.2)
